Methionine Metabolism in Corynebacterium glutamicum ATCC 13032
Subsystem of iCW773R, a genome-scale metabolic model of Corynebacterium glutamicum ATCC 13032. It holds 7 reactions and 11 genes.
The model file names no subsystems; reactions are grouped by the subsystem or pathway that their identifiers have in BiGG, VMH, KEGG or MetaCyc, so a group may be only a fragment of its pathway.

- S-Adenosyl-L-homocysteine + H2O -> Adenine + S-Ribosyl-L-homocysteine in the cytosol. S-adenosylhomocysteine nucleosidase (EC 3.2.2.9), encoded by Cgl2802.
- Acetyl-CoA + L-Homoserine -> O-Acetyl-L-homoserine + CoA in the cytosol. homoserine O-acetyltransferase (EC 2.3.1.31), encoded by metX or CGL_RS04215.
- L-Methionine Sulfoxide + Reduced thioredoxin -> H2O + L-Methionine + Oxidized thioredoxin in the cytosol. L-methionine-S-oxide reductase (EC 1.8.4.5), encoded by Cgl3091 or msrA.
- ATP + H2O + L-Methionine -> S-Adenosyl-L-methionine + Phosphate + Diphosphate in the cytosol. methionine adenosyltransferase (EC 2.5.1.6), encoded by metK.
- L-Cysteine + O-Succinyl-L-homoserine -> L-Cystathionine + H+ + Succinate in the cytosol. cystathionine gamma-synthase (EC 2.5.1.48), encoded by CGL_RS12110 or CGL_RS13880.
- L-Cystathionine + H2O -> L-Homocysteine + Ammonium + Pyruvate in the cytosol. cystathionine b-lyase (EC 4.4.1.8), encoded by Cgl2309.
- 5-Methyltetrahydrofolate + L-Homocysteine -> H+ + L-Methionine + 5,6,7,8-Tetrahydrofolate in the cytosol. methionine synthase (EC 2.1.1.13), encoded by metH and metE.

Genes: Cgl2802, Cgl2309, metX, CGL_RS04215, metK, metH, metE, Cgl3091, msrA, CGL_RS12110, CGL_RS13880